3-phenylpropionate/trans-cinnamate dioxygenase ferredoxin reductase component
KEGG ortholog K00529
Symbol: hcaD
EC: 1.18.1.3

Reactions catalysed
- 2 Reduced rubredoxin + NAD+ + H+ <=> 2 Oxidized rubredoxin + NADH (R02000)
- Phenylpropanoate + Oxygen + NADH + H+ <=> cis-3-(Carboxy-ethyl)-3,5-cyclo-hexadiene-1,2-diol + NAD+ (R06782)
- trans-Cinnamate + Oxygen + NADH + H+ <=> cis-3-(3-Carboxyethenyl)-3,5-cyclohexadiene-1,2-diol + NAD+ (R06783)
- Cyclohexane-1-carboxylate + 2 Reduced ferredoxin + Oxygen + 2 H+ <=> trans-4-Hydroxycyclohexanecarboxylate + 2 Oxidized ferredoxin + H2O (R13327)

Pathways
- Fatty acid degradation (map00071)
- Phenylalanine metabolism (map00360)
- Benzoate degradation (map00362)
- Metabolic pathways (map01100)
- Microbial metabolism in diverse environments (map01120)
- Degradation of aromatic compounds (map01220)

Modules
- Trans-cinnamate degradation, trans-cinnamate => acetyl-CoA (M00545)

Functional classification
- Enzymes > 1. Oxidoreductases > 1.18  Acting on iron-sulfur proteins as donors > 1.18.1  With NAD+ or NADP+ as acceptor > 1.18.1.3  ferredoxin---NAD+ reductase
- Dioxygenases [br01602.html] > Dioxygenases in aromatic ring cleavage

Genes in model organisms
- Escherichia coli K-12 MG1655: hcaD
- Mycobacterium tuberculosis H37Rv: Rv1869c

Cross-references
- COG: COG1251
- GO: 0008860

References
- Diaz E et al. Characterization of the hca cluster encoding the dioxygenolytic pathway for initial catabolism of 3-phenylpropionic acid in Escherichia coli K-12. J Bacteriol 180:2915-23 (1998) PMID:9603882
